Pathway: protoporphyrin-IX biosynthesis
Organism: Burkholderia orbicola (strain AU 1054)

Class: Porphyrin-containing compound metabolism

Sub-pathway: 5-aminolevulinate from L-glutamyl-tRNA(Glu)
Step 1 of 2: Glutamyl-tRNA reductase, gene hemA (Bcen_2593), UniProt Q1BSB3, EC 1.2.1.70
  (S)-4-amino-5-oxopentanoate + tRNA(Glu) + NADP(+) = L-glutamyl-tRNA(Glu) + NADPH + H(+) [RHEA:12344]
  Function: Catalyzes the NADPH-dependent reduction of glutamyl-tRNA(Glu) to glutamate 1-semialdehyde (GSA).
  Evidence for the pathway: by sequence model
Step 2 of 2: Glutamate-1-semialdehyde 2,1-aminomutase, gene hemL (Bcen_0482), UniProt Q1BYB1, EC 5.4.3.8
  (S)-4-amino-5-oxopentanoate = 5-aminolevulinate [RHEA:14265]
  Cofactors: pyridoxal 5'-phosphate
  Location: Cytoplasm
  Evidence for the pathway: by sequence model
